Curated chemical-gene interactions, Comparative Toxicogenomics Database
Organism: Rattus norvegicus

Interactions in context:
- [3,5-diethoxycarbonyl-1,4-dihydrocollidine co-treated with the compound] results in increased expression of INS1 protein (PMID 21889565)

Compound: Allylisopropylacetamide (MeSH D000502)
